Anthocyanin biosynthesis in Arabidopsis thaliana
Subsystem of OptFlux repository model AraGEM, a genome-scale metabolic model of Arabidopsis thaliana. It holds 2 reactions and 1 gene.

- Pelargonidin 3-O-glucoside + UDP-glucose → Pelargonin + UDP in the cytosol. UDP-glucoronosyl/UDP-glucosyl transferase family protein  [SP:sp:UGAGT_ARATH], encoded by AT4G14090.
- Delphinidin 3-O-glucoside + UDP-glucose → Delphin + UDP in the cytosol. UDP-glucoronosyl/UDP-glucosyl transferase family protein  [SP:sp:UGAGT_ARATH], encoded by AT4G14090.